Organism: Bos taurus
Type: enzyme
EC: 1.4.3.13
General function: Involved in copper ion binding
Specific function: Active on elastin and collagen substrates.

Associated metabolites:
L-Lysine; Copper

Protein: Lysyl oxidase homolog 1 (gene LOXL1, UniProt Q95L39, BMDBP00658)